MNXR135696: 2-acyl-glycerophospho-ethanolamine acyltransferase (n-C18:1)

Reaction: diphosphate + phosphatidylethanolamine dioctadec-11-enoyl + AMP = 2-Acyl-sn-glycero-3-phosphoethanolamine octadec-11-enoyl + ATP + octadecenoate
Not balanced or not checked.
EC numbers: 2.3.1.40 (acyl-[acyl-carrier-protein]--phospholipid O-acyltransferase)

The same reaction in each source database:
- ModelSEED rxn07952 (2-acyl-glycerophospho-ethanolamine acyltransferase (n-C18:1); 2AGPEAT181): ATP + octadecenoate + 2-Acyl-sn-glycero-3-phosphoethanolamine octadec-11-enoyl = PPi + AMP + H+ + phosphatidylethanolamine dioctadec-11-enoyl
